RHEA:10104: gibberellin 3beta-dioxygenase

Enzyme classification: EC 1.14.11.15, gibberellin 3beta-dioxygenase
Equation: gibberellin A20 + 2-oxoglutarate + O2 = gibberellin A1 + succinate + CO2
Left side:
- gibberellin A20 [gibberellin A20(1−)]: CHEBI:58526; formula C19H23O5, charge -1; SMILES C=C1C[C@]23C[C@@]1(O)CC[C@H]2[C@@]12CCC[C@@](C)(C(=O)O1)[C@H]2[C@@H]3C(=O)[O-]
- 2-oxoglutarate [2-oxoglutarate(2−)]: CHEBI:16810; formula C5H4O5, charge -2; SMILES O=C([O-])CCC(=O)C(=O)[O-]
- O2 [dioxygen]: CHEBI:15379; formula O2, charge 0; SMILES O=O
Right side:
- gibberellin A1 [gibberellin A1(1−)]: CHEBI:58524; formula C19H23O6, charge -1; SMILES C=C1C[C@]23C[C@@]1(O)CC[C@H]2[C@@]12CC[C@H](O)[C@@](C)(C(=O)O1)[C@H]2[C@@H]3C(=O)[O-]
- succinate [succinate(2−)]: CHEBI:30031; formula C4H4O4, charge -2; SMILES O=C([O-])CCC(=O)[O-]
- CO2 [carbon dioxide]: CHEBI:16526; formula CO2, charge 0; SMILES O=C=O
Reaction SMILES (left to right): [H][C@@]12CC[C@]3(O)C[C@]1(CC3=C)[C@@H](C(=O)[O-])[C@@]1([H])[C@@]23CCC[C@@]1(C)C(=O)O3.O=C([O-])CCC(=O)C(=O)[O-].O=O>>[H][C@@]12CC[C@]3(O)C[C@]1(CC3=C)[C@@H](C(=O)[O-])[C@@]1([H])[C@@]23CC[C@H](O)[C@@]1(C)C(=O)O3.O=C([O-])CCC(=O)[O-].O=C=O
Status: approved, chemically balanced.
Gene Ontology function: GO:0016707 gibberellin 3-beta-dioxygenase activity
Cross-references: MetaCyc RXN1F-170; KEGG R03009

Enzymes curated in Swiss-Prot (10 proteins, 4 organisms):
- Arabidopsis thaliana (Mouse-ear cress): GA3OX1, Gibberellin 3-beta-dioxygenase 1 (Q39103; physiological direction left-to-right; experimental; PMID:9625708); GA3OX4, Gibberellin 3-beta-dioxygenase 4 (Q9C971; physiological direction left-to-right; experimental; PMID:16181493); GA3OX3, Gibberellin 3-beta-dioxygenase 3 (Q9SVS8); GA3OX2, Gibberellin 3-beta-dioxygenase 2 (Q9ZT84; physiological direction left-to-right; experimental; PMID:9836749)
- Oryza sativa subsp. japonica (Rice): GA3OX1, Gibberellin 3-beta-dioxygenase 1 (Q6AT12; experimental; PMID:11438692); GA3OX2, Gibberellin 3-beta-dioxygenase 2 (Q9FU53; experimental; PMID:11438692)
- Pisum sativum (Garden pea) (Lathyrus oleraceus): LE, Gibberellin 3-beta-dioxygenase 1 (O24648; experimental; PMID:9238076, PMID:9286112)
- Triticum aestivum (Wheat): GA3ox2-3, Gibberellin 3-beta-dioxygenase 2-3 (Q3I409); GA3ox2-2, Gibberellin 3-beta-dioxygenase 2-2 (Q3I410); GA3ox2-1, Gibberellin 3-beta-dioxygenase 2-1 (Q3I411)

Literature: PMID:9286112, PMID:9625708, PMID:9238076
